Pathway figure: Mevalonate and the fatty acid synthesis pathways
Paper: Multifaceted Roles of Mitochondrial Components and Metabolites in Metabolic Diseases and Cancer. Jean Nakhle, et al. Int J Mol Sci. 2020 Jun;21(12):4405. PMC7352686, Figure 4
Automatic matches of the figure's words to Homo sapiens gene names (unchecked): DHODH, AGO2

Caption: The mevalonate and the fatty acid synthesis pathways. Acetyl-CoA, derived from glucose, glutamine, or citrate following its export to the cytosol, is converted through the mevalonate pathway into several metabolites including cholesterol and coenzyme Q10. Coenzyme Q10 transfers electrons from complexes I and II of the electron transport chain, as well as from dihydroorotate dehydrogenase (DHODH), to complex III. Acetyl-coA also acts a precursor for fatty acid synthesis, through its conversion to malonyl-CoA, and then to palmitate. The mevalonate pathway is represented in yellow boxes. The fatty acid synthesis pathway is represented in blue boxes. Dashed arrows represent multiple steps. HMG-CoA, 3-hydroxy-3-methylglutaryl CoA; IPP, isopentenyl-diphosphate; FPP, farnesyl diphosphate; GGPP, geranylgeranyl-diphosphate; TCA cycle, tricarboxylic acid cycle.
